sodium arsenate
Drosophila melanogaster, Comparative Toxicogenomics Database, MeSH C009277

Sodium arsenate results in increased expression of mRNA:
- Hsp22 (PMID 16083854)
